Compound: Indoxyl
KEGG compound C05658
Also called: 1H-Indol-3-ol

## Properties
Formula: C8H7NO
Exact mass: 133.0528
Mol weight: 133.15

## Reactions
Indole + Oxygen + NADPH + H+ <=> Indoxyl + H2O + NADP+ (R02339, EC 1.14.16.-)
N-Acetylindoxyl <=> Indoxyl (R03911)
UDP-glucose + Indoxyl <=> UDP + Indican (R06048, EC 2.4.1.220)

## Pathways
Tryptophan metabolism (map00380)

## Cross-references
CAS: 480-93-3
PubChem: 7969
NIKKAJI: J6.171I
